Reaction catalysed:
- a sterol ester + H2O = a sterol + a fatty acid + H(+)
Rhea reactions: a sterol ester + H2O = a sterol + a fatty acid + H(+) (RHEA:10100); a cholesterol ester + H2O = cholesterol + a fatty acid + H(+) (RHEA:36403)

Swiss-Prot proteins (24 in 11 organisms):
- Bos taurus (Bovine): CEL (P30122)
- Crotalus adamanteus (Eastern diamondback rattlesnake): J3SDX8
- Dictyostelium discoideum (Social amoeba): DDB_G0286581 (Q54LL8)
- Drosophila melanogaster (Fruit fly): sturkopf (Q9W0H3)
- Gallus gallus (Chicken): LDAH (Q5F477)
- Homo sapiens (Human): CEL (P19835), CES1 (P23141), LDAH (Q9H6V9), LIPA (P38571), LIPN (Q5VXI9)
- Macaca fascicularis (Crab-eating macaque) (Cynomolgus monkey): CES1 (O46421), LIPA (Q4R4S5)
- Mus musculus (Mouse): Cel (Q64285), Ces1 (Q8VCC2), Ldah (Q8BVA5), Lipa (Q9Z0M5), Lipn (Q3U4B4)
- Pongo abelii (Sumatran orangutan) (Pongo pygmaeus abelii): LDAH (Q5R7E8)
- Rattus norvegicus (Rat): Cel (P07882), Ldah (Q5HZX7), Lipa (Q64194)
- Saccharomyces cerevisiae (strain ATCC 204508 / S288c) (Baker's yeast): TGL1 (P34163), YEH1 (Q07804), YEH2 (Q07950)

This is EC 3.1.1.13, sterol esterase.
Other names: cholesterol esterase; cholesterol ester synthase; triterpenol esterase
Class: Hydrolases (EC 3.-.-.-) > Acting on ester bonds (EC 3.1.-.-) > Carboxylic ester hydrolases (EC 3.1.1.-)
Comments:
- A group of enzymes of broad specificity, acting on esters of sterols and long-chain fatty acids, that may also bring about the esterification of sterols.
- Activated by bile salts.
